# HIPK2 (homeodomain interacting protein kinase 2)

Organism: Homo sapiens
Source: PhosphoSitePlus regulatory sites

Modified sites with a known effect (21):
- K32 sumoylation: FCSVKKLkIEPSSNW | function: protein degradation; molecular association, regulation; intracellular localization; phosphorylation; enzymatic activity, induced | process: transcription, induced; transcription, inhibited | protein binding: TLE1 (disrupted) | note: K32A (aka K25A) mutant increases phosphorylation of CBX4 | PMID 15766567; 15896780; 17018294
- K32 ubiquitylation: FCSVKKLkIEPSSNW | function: protein degradation | PMID 18536714
- T119 phosphorylation: HNLMRRStVSLLDTY | function: protein stabilization; molecular association, regulation; phosphorylation; enzymatic activity, induced | protein binding: PPM1D (disrupted) | note: increase protein stabilization and reduce phosphorylation of WIP1 | PMID 23871434
- S121 phosphorylation: LMRRSTVsLLDTYQK | function: protein stabilization; molecular association, regulation; phosphorylation; enzymatic activity, induced | protein binding: PPM1D (disrupted) | note: increase protein stabilization and reduce phosphorylation of WIP1 | PMID 23871434
- S359 phosphorylation: HVSKAVCsTYLQSRY | domain Pkinase | function: molecular association, regulation; enzymatic activity, induced | process: apoptosis, induced; signaling pathway regulation | protein binding: ASK1 (induced); JNK2 (induced) | note: HIPK2 and JNK activation | PMID 27321923
- T360 phosphorylation: VSKAVCStYLQSRYY | domain Pkinase | function: molecular association, regulation; enzymatic activity, induced | process: apoptosis, induced; signaling pathway regulation | protein binding: ASK1 (induced); JNK2 (induced) | note: HIPK2 and JNK activation | PMID 27321923
- Y361 phosphorylation: SKAVCSTyLQSRYYR | domain Pkinase | function: protein stabilization; molecular association, regulation; intracellular localization; protein conformation; phosphorylation | process: cell cycle regulation; apoptosis, induced; cell growth, inhibited; signaling pathway regulation; transcription, inhibited | protein binding: SIAH2 (induced); PIN1 (induced) | PMID 23000554; 24196445; 31387937; 31519758
- S364 phosphorylation: VCSTYLQsRYYRAPE | domain Pkinase | function: molecular association, regulation; intracellular localization; phosphorylation | process: cell cycle regulation; cell growth, inhibited; transcription, inhibited | protein binding: SIAH2 (induced); PIN1 (induced) | PMID 23000554
- Y367 phosphorylation: TYLQSRYyRAPEIIL | domain Pkinase | function: protein stabilization; intracellular localization | process: apoptosis, induced; transcription, induced | PMID 25944899
- S441 phosphorylation: FFNRDTDsPYPLWRL | domain Pkinase | function: protein conformation | PMID 31519758
- K552 ubiquitylation: FQNMEICkRRVNMYD | function: protein degradation | PMID 18536714
- K565 ubiquitylation: YDTVNQSkTPFITHV | function: protein degradation | PMID 18536714
- T566 phosphorylation: DTVNQSKtPFITHVA | function: enzymatic activity, induced | process: cell growth, inhibited | note: IPK2-T566P mutant showed a very mild reduction of kinase activity | PMID 28060750
- K671 ubiquitylation: GLQASPSkHAGYSVR | function: protein degradation | PMID 18536714
- K803 ubiquitylation: TSTTSSRkSKQHQSS | function: protein degradation | PMID 18536714
- K805 ubiquitylation: TTSSRKSkQHQSSVR | function: protein degradation | PMID 18536714
- T880 phosphorylation: QTIVIPDtPSPTVSV | function: protein stabilization; molecular association, regulation; protein conformation; phosphorylation; enzymatic activity, induced | process: apoptosis, induced | protein binding: PIN1 (induced) | PMID 24145406
- S882 phosphorylation: IVIPDTPsPTVSVIT | function: protein stabilization; molecular association, regulation; protein conformation; phosphorylation; enzymatic activity, induced | process: apoptosis, induced | protein binding: PIN1 (induced) | PMID 24145406
- T1114 phosphorylation: APAALGStGTVAHLV | function: protein stabilization; molecular association, regulation; phosphorylation; enzymatic activity, induced | protein binding: PPM1D (disrupted) | note: increase protein stabilization and reduce phosphorylation of WIP1 | PMID 23871434
- K1191 ubiquitylation: GYPLSPAkVNQYPYI | function: protein degradation; ubiquitination | PMID 17349959; 18536714
- K1191 sumoylation: GYPLSPAkVNQYPYI | function: intracellular localization | note: localization to the nuclear speckles (dots) | PMID 10535925

Protein type: EC 2.7.11.1; KINASE; Kinase, protein; Protein kinase, CMGC; Protein kinase, Ser/Thr (non-receptor)
UniProt: Q9H2X6
